Txn2: innate immunity interactions
Curated in InnateDB. Organism: Mus musculus.

- Txn2 interacts with Irf8 (physical association; Txn2 dna). chromatin immunoprecipitation array, macrophage, ascites, PMID 21731497